Organism: Paraburkholderia phymatum (strain DSM 17167 / CIP 108236 / LMG 21445 / STM815) (Burkholderia phymatum)

Member: S-adenosylmethionine:tRNA ribosyltransferase-isomerase, gene queA (Bphy_2524), UniProt B2JGG8, EC 2.4.99.17
  7-aminomethyl-7-carbaguanosine(34) in tRNA + S-adenosyl-L-methionine = epoxyqueuosine(34) in tRNA + adenine + L-methionine + 2 H(+) [RHEA:32155]
  Location: Cytoplasm
  Function: Transfers and isomerizes the ribose moiety from AdoMet to the 7-aminomethyl group of 7-deazaguanine (preQ1-tRNA) to give epoxyqueuosine (oQ-tRNA).
  Evidence for the pathway: by sequence model
Member: NADPH-dependent 7-cyano-7-deazaguanine reductase, gene queF (Bphy_0368), UniProt B2JCU2, EC 1.7.1.13
  7-aminomethyl-7-carbaguanine + 2 NADP(+) = 7-cyano-7-carbaguanine + 2 NADPH + 3 H(+) [RHEA:13409]
  Location: Cytoplasm
  Evidence for the pathway: by sequence model

Pathway: tRNA-queuosine biosynthesis (trna modification) in Paraburkholderia phymatum (strain DSM 17167 / CIP 108236 / LMG 21445 / STM815) (Burkholderia phymatum).
